Automatic matches of the figure's words to Homo sapiens gene names (unchecked): CTNNB1, GSK3B, APC, EZH2, CDX2, CEBPZ, YY1, USF1, USF2, ARC

Caption: Illustration of APC gene-related pathways and interactive genes. In the absence of a Wnt signal (Wnt/β-catenin signaling pathway is inactive state, see left), the phosphorylated β-catenin can be formed by the destruction complex and degraded by ubiquitin-mediated proteolysis. Protein truncation generated by mutation in the APC gene or decreased level of APC protein influenced by other factors (such as hypermethylated APC promoter, improved expression of EZH2 and YY1, or suppressed expression of CDX2, CEBPZ, and USF1/2) can activate the canonical pathway (Wnt signaling active, see right). When the destruction complex disassembles, the β-catenin fails to be degraded and accumulates in the cytoplasm, translocates into the nucleus, and binds to TCF/LEF transcription factor family, causing the abnormal expression of downstream genes. The illustration was created with BioRender.com.
Paper: APC Promoter Methylation in Gastrointestinal Cancer. Lila Zhu, et al. Front Oncol. 2021;11:653222. PMC8103321, F1
Pathway figure: APC Promoter Methylation in Gastrointestinal Cancer
